Purine Catabolism in an unnamed organism
Subsystem of Thomas2014 - The effect of aspirin resistance on platelet metabolism (constraint-based modelling) (BioModels MODEL1401290000), a genome-scale metabolic model of an unnamed organism. It holds 8 reactions and 5 genes.

- H2O cytosol + Adenosine cytosol + H+ cytosol => Ammonium cytosol + Inosine cytosol in the cytosol. Adenosine deaminase (EC 3.5.4.4), encoded by 100.
- Phosphate cytosol + Inosine cytosol <=> alpha-D-Ribose 1-phosphate cytosol + Hypoxanthine cytosol in the cytosol. purine-nucleoside phosphorylase (Inosine) (EC 2.4.2.1, 2.4.2.15), encoded by 4860.
- Phosphate cytosol + Deoxyinosine cytosol <=> Hypoxanthine cytosol + 2-Deoxy-D-ribose 1-phosphate cytosol in the cytosol. purine-nucleoside phosphorylase (Deoxyinosine) (EC 2.4.2.1, 2.4.2.4), encoded by 4860.
- Phosphate cytosol + Deoxyadenosine cytosol <=> Adenine cytosol + 2-Deoxy-D-ribose 1-phosphate cytosol in the cytosol. purine-nucleoside phosphorylase (Deoxyadenosine) (EC 2.4.2.1), encoded by 4860.
- Phosphate cytosol + Guanosine cytosol <=> alpha-D-Ribose 1-phosphate cytosol + Guanine cytosol in the cytosol. purine-nucleoside phosphorylase (Guanosine) (EC 2.4.2.1, 2.4.2.15), encoded by 4860.
- H2O cytosol + IMP cytosol => Inosine cytosol + Phosphate cytosol in the cytosol. 5'-nucleotidase (IMP) (EC 3.1.3.5, 3.1.3.99), encoded by 93034 or 22978.
- H2O peroxisome + Hypoxanthine peroxisome + O2 peroxisome <=> Hydrogen peroxide peroxisome + Xanthine peroxisome in the peroxisome. Xanthine oxidase (EC 1.17.3.2), encoded by 7498.
- O2 peroxisome + Xanthine peroxisome + H2O peroxisome <=> Urate peroxisome + Hydrogen peroxide peroxisome in the peroxisome. xanthine  oxidase,peroxisomal (EC 1.17.3.2), encoded by 7498.